Psmc5: innate immunity interactions
Curated in InnateDB. Organism: Mus musculus.

- VDR physically associates with Psmc5 (physical association). two hybrid, PMID 14702340